Pathway figure: NX210c Peptide Promotes Glutamatergic Receptor-Mediated Synaptic Transmission and Signaling in the Mouse Central Nervous System
Paper: PMC9408760
